20S methyltransferase complex

Organism: Homo sapiens

Subunits:
Methylosome subunit pICln (CLNS1A, UniProt P54105). The interaction with Sm proteins inhibits their assembly on U RNA and interferes with snRNP biogenesis. Inhibits the binding of survival motor neuron protein (SMN) to Sm proteins. May participate in cellular volume control by activation of a swelling-induced chloride conductance pathway
Protein arginine N-methyltransferase 5 (PRMT5, UniProt O14744), EC 2.1.1.-; 2.1.1.125. Arginine methyltransferase that can both catalyze the formation of omega-N monomethylarginine (MMA) and symmetrical dimethylarginine (sDMA), with a preference for the formation of MMA. Specifically mediates the symmetrical dimethylation of arginine residues in the small nuclear ribonucleoproteins Sm D1 (SNRPD1) and Sm D3 (SNRPD3); such methylation being required for the assembly and biogenesis of snRNP core particles. Methylates SUPT5H. Mono- and dimethylates arginine residues of myelin basic protein (MBP) in vitro. Plays a role in the assembly of snRNP core particles. May play a role in cytokine-activated transduction pathways. Negatively regulates cyclin E1 promoter activity and cellular proliferation. May regulate the SUPT5H transcriptional elongation properties. May be part of a pathway that is connected to a chloride current, possibly through cytoskeletal rearrangement. Methylates histone H2A and H4 'Arg-3' during germ cell development. Methylates histone H3 'Arg-8', which may repress transcription. Methylates the Piwi proteins (PIWIL1, PIWIL2 and PIWIL4), methylation of Piwi proteins being required for the interaction with Tudor domain-containing proteins and subsequent localization to the meiotic nuage. Methylates RPS10. Attenuates EGF signaling through the MAPK1/MAPK3 pathway acting at 2 levels. First, monomethylates EGFR; this enhances EGFR 'Tyr-1197' phosphorylation and PTPN6 recruitment, eventually leading to reduced SOS1 phosphorylation. Second, methylates RAF1 and probably BRAF, hence destabilizing these 2 signaling proteins and reducing their catalytic activity. Required for induction of E-selectin and VCAM-1, on the endothelial cells surface at sites of inflammation. Methylates HOXA9. Methylates and regulates SRGAP2 which is involved in cell migration and differentiation.
Methylosome protein 50 (WDR77, UniProt Q9BQA1). Non-catalytic component of the 20S PRMT5-containing methyltransferase complex, which modifies specific arginines to dimethylarginines in several spliceosomal Sm proteins and histones. This modification targets Sm proteins to the survival of motor neurons (SMN) complex for assembly into small nuclear ribonucleoprotein core particles. Might play a role in transcription regulation. The 20S PRMT5-containing methyltransferase complex also methylates the Piwi proteins (PIWIL1, PIWIL2 and PIWIL4), methylation of Piwi proteins being required for the interaction with Tudor domain-containing proteins and subsequent localization to the meiotic nuage.